Data on one enzyme class from the literature (BRENDA)
Reaction: S-adenosyl-L-methionine + 3-O-phospho-alpha-D-Man-(1->2)-alpha-D-Man-(1->2)-alpha-D-Man-(1->3)-alpha-D-Man-(1->3)-[alpha-D-Man-(1->2)-alpha-D-Man-(1->2)-alpha-D-Man-(1->3)-alpha-D-Man-(1->3)]n-alpha-D-Man-(1->3)-alpha-D-Man-(1->3)-alpha-D-GlcNAc-diphospho-ditrans,octacis-undecaprenol = S-adenosyl-L-homocysteine + 3-O-methylphospho-alpha-D-Man-(1->2)-alpha-D-Man-(1->2)-alpha-D-Man-(1->3)-alpha-D-Man-(1->3)-[alpha-D-Man-(1->2)-alpha-D-Man-(1->2)-alpha-D-Man-(1->3)-alpha-D-Man-(1->3)]n-alpha-D-Man-(1->3)-alpha-D-Man-(1->3)-alpha-D-GlcNAc-diphospho-ditrans,octacis-undecaprenol

Natural substrates and products:
- SadC interacts with the methyltransferase WarA, identification of the protein-protein interaction network surrounding the central switch component SadC, overview. Bacterial two-hybrid assay; Pseudomonas aeruginosa, Pseudomonas aeruginosa ATCC 15692, Pseudomonas aeruginosa 1C, Pseudomonas aeruginosa PRS 101, Pseudomonas aeruginosa DSM 22644, Pseudomonas aeruginosa CIP 104116, Pseudomonas aeruginosa LMG 12228, Pseudomonas aeruginosa JCM 14847 [McCarthy 2017]
- enzyme WbdD is also active as polymannosyl GlcNAc-diphospho-ditrans,octacis-undecaprenol kinase, EC 2.7.1.181; Escherichia coli [Liston 2015]
- S-adenosyl-L-methionine + 3-O-phospho-alpha-D-Man-(1->2)-alpha-D-Man-(1->2)-[alpha-D-Man-(1->3)-alpha-D-Man-(1->3)-alpha-D-Man-(1->2)-alpha-D-Man-(1->2)]n-alpha-D-Man-(1->3)-alpha-D-Man-(1->3)-alpha-D-Man-(1->3)-alpha-D-GlcNAc-diphospho-ditrans,octacis-undecaprenol -> S-adenosyl-L-homocysteine + 3-O-methylphospho-alpha-D-Man-(1->2)-alpha-D-Man-(1->2)-[alpha-D-Man-(1->3)-alpha-D-Man-(1->3)-alpha-D-Man-(1->2)-alpha-D-Man-(1->2)]n-alpha-D-Man-(1->3)-alpha-D-Man-(1->3)-alpha-D-Man-(1->3)-alpha-D-GlcNAc-diphospho-ditrans,octacis-undecaprenol; Escherichia coli, Escherichia coli O9a [Mann 2019]
- S-adenosyl-L-methionine + 3-O-phospho-alpha-D-Man-(1->2)-alpha-D-Man-(1->2)-alpha-D-Man-(1->3)-alpha-D-Man-(1->3)-[alpha-D-Man-(1->2)-alpha-D-Man-(1->2)-alpha-D-Man-(1->3)-alpha-D-Man-(1->3)]n-alpha-D-Man-(1->3)-alpha-D-Man-(1->3)-alpha-D-GlcNAc-diphospho-ditrans,octacis-undecaprenol -> S-adenosyl-L-homocysteine + 3-O-methylphospho-alpha-D-Man-(1->2)-alpha-D-Man-(1->2)-alpha-D-Man-(1->3)-alpha-D-Man-(1->3)-[alpha-D-Man-(1->2)-alpha-D-Man-(1->2)-alpha-D-Man-(1->3)-alpha-D-Man-(1->3)]n-alpha-D-Man-(1->3)-alpha-D-Man-(1->3)-alpha-D-GlcNAc-diphospho-ditrans,octacis-undecaprenol (the chain length of bacterial lipopolysaccharide O antigens is determined in the ATP-binding cassette (ABC) transporter-dependent pathway. Escherichia coli O8 polymannan is synthesized in the cytoplasm, and an ABC transporter exports the nascent polymer across the inner membrane prior to completion of the lipopolysaccharide molecule. The polymannan O antigens has nonreducing terminal methyl groups. The 3-O-methyl group in serotype O8 is transferred from S-adenosylmethionine by the WbdDO8 enzyme, and this modification terminates polymerization. Methyl groups are added to the O9a polymannan in a reaction dependent on preceding phosphorylation. The bifunctional WbdDO9a catalyzes both reactions); Escherichia coli, Escherichia coli O9a [Clarke 2004]
- S-adenosyl-L-methionine + 3-O-phospho-alpha-D-Man-(1->2)-alpha-D-Man-(1->2)-alpha-D-Man-(1->3)-alpha-D-Man-(1->3)-[alpha-D-Man-(1->2)-alpha-D-Man-(1->2)-alpha-D-Man-(1->3)-alpha-D-Man-(1->3)]n-alpha-D-Man-(1->3)-alpha-D-Man-(1->3)-alpha-D-GlcNAc-diphospho-ditrans,octacis-undecaprenol -> S-adenosyl-L-homocysteine + 3-O-methylphospho-alpha-D-Man-(1->2)-alpha-D-Man-(1->2)-alpha-D-Man-(1->3)-alpha-D-Man-(1->3)-[alpha-D-Man-(1->2)-alpha-D-Man-(1->2)-alpha-D-Man-(1->3)-alpha-D-Man-(1->3)]n-alpha-D-Man-(1->3)-alpha-D-Man-(1->3)-alpha-D-GlcNAc-diphospho-ditrans,octacis-undecaprenol (the phosphorylation of the O9a O-polysaccharide is a prerequisite for methylation. Terminal phosphorylation of the O9a repeating unit prevents polymer elongation by the mannosyltransferases and thus phosphorylation alone is sufficient for chain-length control of the O9a O-polysaccharide); Escherichia coli, Escherichia coli O9a [Clarke 2011]
- S-adenosyl-L-methionine + O9a antigenic polysaccharide -> S-adenosyl-L-homocysteine + methylated O9a antigenic polysaccharide; Escherichia coli [Liston 2015]

Substrates and products:
- each carbohydrate-binding module (CBM) can bind the O-antigen polysaccharide (O-PS) only with the native repeat unit, revealing that methylphosphate is essential but not sufficient for substrate recognition and export; Escherichia coli, Escherichia coli O9a [Mann 2019]
- each carbohydrate-binding module (CBM) can bind the O-antigen polysaccharide (O-PS) only with the native repeat unit, revealing that methylphosphate is essential but not sufficient for substrate recognition and export. The O7 O-PS has a tetrasaccharide repeat unit [->2-alpha-L-Rhap-(1->2)-beta-D-Ribf-(1->3)-alpha-L-Rhap-(1->3)-alpha-L-Rhap-(1->)]; Klebsiella pneumoniae, Klebsiella pneumoniae O7 [Mann 2019]
- S-adenosyl-L-methionine + 3-O-phospho-alpha-D-Man-(1->2)-alpha-D-Man-(1->2)-alpha-D-Man-(1->3)-alpha-D-Man-(1->3)-[alpha-D-Man-(1->2)-alpha-D-Man-(1->2)-alpha-D-Man-(1->3)-alpha-D-Man-(1->3)]n-alpha-D-Man-(1->3)-alpha-D-Man-(1->3)-alpha-D-GlcNAc-diphospho-ditrans,octacis-undecaprenol -> S-adenosyl-L-homocysteine + 3-O-methylphospho-alpha-D-Man-(1->2)-alpha-D-Man-(1->2)-alpha-D-Man-(1->3)-alpha-D-Man-(1->3)-[alpha-D-Man-(1->2)-alpha-D-Man-(1->2)-alpha-D-Man-(1->3)-alpha-D-Man-(1->3)]n-alpha-D-Man-(1->3)-alpha-D-Man-(1->3)-alpha-D-GlcNAc-diphospho-ditrans,octacis-undecaprenol (overexpression of WbdD decreases O-polysaccharide chain length. O-Polysaccharide chain length is not reduced by overexpressing the heterologous plasmid encoded WbdD proteins. The WbdD proteins are therefore specific for a given serotype); Escherichia coli, Escherichia coli O9a [Clarke 2004]
- S-adenosyl-L-methionine + 8-azidooctyl 3-O-phospho-alpha-D-Man-(1->2)-alpha-D-Man-(1->3)-alpha-D-Man-(1->3)-alpha-D-Man -> S-adenosyl-L-homocysteine + 8-azidooctyl 3-O-methylphospho-alpha-D-Man-(1->2)-alpha-D-Man-(1->3)-alpha-D-Man-(1->3)-alpha-D-Man (artificial substrate. The phosphorylation of the O9a O-polysaccharide is a prerequisite for methylation. Terminal phosphorylation of the O9a repeating unit prevents polymer elongation by the mannosyltransferases and thus phosphorylation alone is sufficient for chain-length control of the O9a O-polysaccharide); Escherichia coli, Escherichia coli O9a [Clarke 2011]

Cofactors:
- S-adenosyl-L-methionine; Escherichia coli, Klebsiella pneumoniae, Pseudomonas aeruginosa [Liston 2015, Mann 2019, McCarthy 2017]

Activators (+):
- cyclic-di-GMP (WarA binds to cyclic-di-GMP, which potentiates its methyltransferase activity); Pseudomonas aeruginosa [McCarthy 2017]

Function:
- WarA is a methyltransferase in complex with a putative kinase WarB. WarA binds to cyclic-di-GMP, which potentiates its methyltransferase activity. Bacterial two-hybrid assay; Pseudomonas aeruginosa [McCarthy 2017]
- direct interaction between the CBM and the terminal methyl group. The nonreducing terminal modification is the sole contributor to ABC transporter WztO9a-C O-PS recognition; Escherichia coli [Mann 2019]
- evolution (WarA and WarB have structural similarities with the bi-functional Escherichia coli LPS O antigen regulator WbdD. A predicted three-dimensional model is generated with a very high confidence on the Escherichia coli serotype O9a WbdD protein (19% sequence identity, 69% sequence coverage, 100% confidence)); Pseudomonas aeruginosa [McCarthy 2017]
- malfunction (The immune response to Pseudomonas aeruginosa in a Pseudomonas-zebrafish hindbrain infection model shows that deletion of warA or sadC does not reduce bacterial load. A phenotype of significantly increased neutrophil recruitment is observed for a warA deletion mutant. Infection with a warA mutant also induces TNF-alpha mRNA levels significantly higher than wild-type infected larvae); Pseudomonas aeruginosa [McCarthy 2017]
- malfunction (construction of a chromosomal wbdDO9a::aacC1 mutation by allelic exchange. Membranes of the mutant are still able to synthesize O9a polymannan in vitro, although the chain length is increased relative to that made by the parent); Escherichia coli [Clarke 2004]
- malfunction (membrane preparations from a wbdD mutant have severely diminished mannosyltransferase activity in vitro, and no significant amounts of the WbdA protein are targeted to the membrane fraction. Expression of a polypeptide comprising the WbdD C-terminal region is sufficient to restore both proper localization of WbdA and mannosyltransferase activity); Escherichia coli [Clarke 2009]
- metabolism (the enzyme WbdD takes part in the biosynthesis of lipopolysaccharide O-antigen in Escherichia coli strain O9a, genetic organization, LPS structure, and pathway, overview. Model for export of lipopolysaccharide (LPS) O-antigen polysaccharide (O-PS) via ABC transporters. In O9a biosynthesis, the chain-terminator enzyme WbdD caps the nonreducing end of the glycan with a methylphosphate moiety and thereby establishes chain-length distribution. A carbohydrate-binding module (CBM) in the ABC transporter recognizes terminated glycans, ensuring that only mature O-PS is exported and incorporated into LPS. Each CBM can bind the O-PS only with the native repeat unit, revealing that methylphosphate is essential but not sufficient for substrate recognition and export); Escherichia coli [Mann 2019]
- metabolism (the enzyme WbdD takes part in the biosynthesis of lipopolysaccharide O-antigen in Klebsiella pneumoniae strain O7, pathway overview); Klebsiella pneumoniae [Mann 2019]
- physiological function (In Escherichia coli O9a, the peripheral membrane protein WbdD terminates polymerization by adding a methyl phosphate to the non-reducing end of the nascent O9a polymer. The O9a system is a representative of the widespread ATP-binding cassette transporter-dependent assembly pathway. This terminal modification is required for recognition and export of the completed O-PS across the cytoplasmic membrane by its cognate ATP-binding cassette transporter. The recognition event is mediated by the nucleotide-binding domain polypeptide of the transporter, which possesses a serotype-specific carbohydrate-binding module that only binds terminated O-PS chains. The WbdD terminator plays an additional pivotal structural role in recruiting WbdA to the membrane. The stoichiometry of WbdA:WbdD in active complexes is a critical factor in establishing the chain length distribution of the resulting glycans. The size of the O9a polysaccharide is determined by the chain-terminating dual kinase/methyltransferase (WbdD) that is tethered to the membrane and recruits polymerase/glycosyltransferase WbdA into an active enzyme complex by protein-protein interactions. Identification via bacterial two-hybrid analysis of a surface-exposed alpha-helix in the C-terminal mannosyltransferase domain of WbdA as the site of interaction with WbdD, the C-terminal domain was unable to interact with WbdD in the absence of its N-terminal partner. The WbdD protein orchestrates critical localization and coordination of activities involved in chain extension and termination. Complex domain interactions are needed to position the polymerase components appropriately for assembly into a functional complex located at the cytoplasmic membrane. WbdD is therefore a central player in a sophisticated quality control system that dictates the distribution of chain lengths and marks those chains with a terminal export tag); Escherichia coli [Liston 2015]
- physiological function (WarA influences Pseudomonas aeruginosa O antigen modal distribution and interacts with the LPS biogenesis machinery. LPS is known to modulate the immune response in the host, WarA is involved in the ability of Pseudomonas aeruginosa to evade detection by the host. Cyclic-di-GMP regulates lipopolysaccharide modification and contributes to Pseudomonas aeruginosa immune evasion. WarA might play a similar functional role as WbdD in regulating chain length and termination of LPS O antigen synthesis. The immune response to Pseudomonas aeruginosa in a Pseudomonas-zebrafish hindbrain infection model shows that deletion of warA or sadC does not reduce bacterial load. The regulation of LPS by SadC and WarA plays a critical role in immune cell evasion during infection); Pseudomonas aeruginosa [McCarthy 2017]
- physiological function (WbdD controls polymerization reaction in biosynthesis of the O-polysaccharide by coordinating the correct membrane association required for activity of one of the critical mannosyltransferases, WbdA. Identification of regions in the C terminus of WbdD that contribute to the interaction); Escherichia coli [Clarke 2009]
- physiological function (the WbdD proteins control the chain length of the Escherichia coli O9a polymannan by modifying the nonreducing end of nascent undecaprenol diphosphate-linked polymer. Overexpression of WbdD decreases O-polysaccharide chain length. WbdD activity coordinates polymannan chain termination with export across the inner membrane); Escherichia coli [Clarke 2004]
- physiological function (the enzyme WbdD takes part in the biosynthesis of lipopolysaccharide O-antigen in Klebsiella pneumoniae strain O7, pathway overview. In the simpler process exhibited by Klebsiella pneumoniae serotype O2a, the O-PS is polymerized to completion within the cytosol by a biosynthetic enzyme complex. The chain-length distribution is controlled by the relative activities of a complex of glycosyltransferase (GT) enzymes and the ABC transporter. The O2a ABC transporter does not possess strict O-PS specificity, and it can export polymers with diverse repeat-unit structures, but polymerization and export are obligatorily coupled); Klebsiella pneumoniae [Mann 2019]
- physiological function (the glycan of the polymannose O-polysaccharide of Escherichia coli O9a is assembled on a 55-carbon lipid acceptor (undecaprenyl phosphate) in the inner (cytoplasmic) membrane. Chain extension is mediated by three mannosyltransferases, designated WbdCBA, and occurs by the addition of mannose residues to the non-reducing terminus of the glycan. The chain length of the O9a O-polysaccharide is controlled by the activity of the WbdD protein by addition of methylphosphate to the non-reducing terminus); Escherichia coli [Clarke 2011]
- physiological function (the more intricate Escherichia coli serotype O9a O-antigen polysaccharide (O-PS) assembly system incorporates an additional mechanism that imposes a stricter level of control over chain length. This requires the installation of a chain-terminating residue that creates an export signal recognized by a carbohydrate-binding module (CBM) attached to the ABC transporter. In this system, polymerization and export can be temporally uncoupled in vitro. In O9a biosynthesis, a chain-terminator enzyme, WbdD, caps the nonreducing end of the glycan with a methylphosphate moiety and thereby establishes chain-length distribution. A carbohydrate-binding module (CBM) in the ABC transporter recognizes terminated glycans, ensuring that only mature O-PS is exported and incorporated into LPS. Enzyme WbdD has both kinase and methyltransferase activities. Although the kinase activity is solely responsible for chain-length regulation, both activities are essential for CBM recognition and export. Each CBM can bind the O-PS only with the native repeat unit, revealing that methylphosphate is essential but not sufficient for substrate recognition and export); Escherichia coli [Mann 2019]

Localisation:
- cytosol; Klebsiella pneumoniae [Mann 2019]
- membrane (peripheral membrane protein); Escherichia coli [Liston 2015]
- membrane (the WbdD protein is tethered to the membrane via a C-terminal region containing amphipathic helices located between residues 601 and 669); Escherichia coli [Clarke 2009]

Variants:
- generation of a gene replacement mutants, deletion of the PA4379 (warA) gene in the Pseudomonas aeruginosa PAK chromosome; Pseudomonas aeruginosa [McCarthy 2017]
- uncoupling of WbdD kinase and methyltransferase activities. The WbdD mutants reveal that although the kinase activity is solely responsible for chain-length regulation, both activities are essential for CBM recognition and export; Escherichia coli [Mann 2019]

Subunits:
- x * 65500, soluble His6-tagged truncated derivative comprising amino acids 1 to 600 of WbdD; Escherichia coli [Clarke 2011]
- x * 81731, calculated from sequence; Escherichia coli [Clarke 2004]

Molecular weight:
- 65500 Da (x * 65500, soluble His6-tagged truncated derivative comprising amino acids 1 to 600 of WbdD); Escherichia coli [Clarke 2011]
- 81731 Da (x * 81731, calculated from sequence); Escherichia coli [Clarke 2004]

Temperature optimum:
- 30 °C (assay at); Escherichia coli [Clarke 2011]

Cloning:
- gene warA, quantitative RT-PCR expression analysis, recombinant expression of N-terminally His- or GFP-tagged enzyme, recombinat expression of GST-His-tagged wild-type and mutant enzymes in Escherichia coli strain B834(DE3); Pseudomonas aeruginosa [McCarthy 2017]
- overexpression of WbdD decreases O-polysaccharide chain length. O-polysaccharide chain length is not reduced by overexpressing the heterologous plasmid encoded WbdD proteins. The WbdD proteins are therefore specific for a given serotype; Escherichia coli [Clarke 2004]

Purification:
- recombinat GST-His-tagged wild-type and mutant enzymes from Escherichia coli strain B834(DE3) by nickel affinity chromatography and gel filtration; Pseudomonas aeruginosa [McCarthy 2017]
- soluble His6-tagged truncated derivative comprising amino acids 1 to 600 of WbdD; Escherichia coli [Clarke 2011]

Enzyme: EC 2.1.1.294: 3-O-phospho-polymannosyl GlcNAc-diphospho-ditrans,octacis-undecaprenol 3-phospho-methyltransferase.
Class: Transferases > Transferring one-carbon groups > Methyltransferases
Synonyms: chain-terminating dual kinase/methyltransferase, WbdD, WbdDO9a
MetaCyc pathways: Escherichia coli serotype O:9 O antigen biosynthesis; Escherichia coli serotype O:9a O antigen biosynthesis
Protein:
- Escherichia coli, Escherichia coli O9a, Klebsiella pneumoniae, Klebsiella pneumoniae O7 [Clarke 2004, Clarke 2009, Clarke 2011, Liston 2015, Mann 2019]
- PA4379 (Q9HW23); Pseudomonas aeruginosa, Pseudomonas aeruginosa 1C, Pseudomonas aeruginosa ATCC 15692, Pseudomonas aeruginosa CIP 104116, Pseudomonas aeruginosa DSM 22644, Pseudomonas aeruginosa JCM 14847, Pseudomonas aeruginosa LMG 12228, Pseudomonas aeruginosa PRS 101 [McCarthy 2017]
- wbdD (J7I4B7); Escherichia coli, Escherichia coli O9a [Mann 2019]
Names used:
- bifunctional methyltransferase/kinase; Klebsiella pneumoniae [Mann 2019]
- chain terminator; Escherichia coli [Mann 2019]
- chain-terminating dual kinase/methyltransferase; Escherichia coli [Liston 2015]
- chain-terminator enzyme; Escherichia coli [Mann 2019]
- dual kinase methyltransferase; Escherichia coli [Mann 2019]
- methyltransf_25 domain-containing protein (UniProt); Pseudomonas aeruginosa [McCarthy 2017]
- o-antigen chain terminator; Escherichia coli, Klebsiella pneumoniae [Mann 2019]
- WarA; Pseudomonas aeruginosa [McCarthy 2017]
- WbdD; Escherichia coli, Klebsiella pneumoniae [Liston 2015, Mann 2019]
- WbdD (ambiguous); Escherichia coli [Clarke 2009, Clarke 2011]
- WbdD-like O antigen regulator; Pseudomonas aeruginosa [McCarthy 2017]
- WbdDO9a; Escherichia coli [Clarke 2004]

References:
[Clarke 2004] Clarke, B.R.; Cuthbertson, L.; Whitfield, C. Nonreducing terminal modifications determine the chain length of polymannose O antigens of Escherichia coli and couple chain termination to polymer export via an ATP-binding cassette transporter (2004), J. Biol. Chem., 279, 35709-35718.
[Clarke 2009] Clarke, B.R.; Greenfield, L.K.; Bouwman, C.; Whitfield, C. Coordination of polymerization, chain termination, and export in assembly of the Escherichia coli lipopolysaccharide O9a antigen in an ATP-binding cassette transporter-dependent pathway (2009), J. Biol. Chem., 284, 30662-30672.
[Clarke 2011] Clarke, B.R.; Richards, M.R.; Greenfield, L.K.; Hou, D.; Lowary, T.L.; Whitfield, C. In vitro reconstruction of the chain termination reaction in biosynthesis of the Escherichia coli O9a O-polysaccharide; the chain-length regulator, WbdD, catalyzes the addition of methyl phosphate to the non-reducing terminus of the growing glycan (2011), J. Biol. Chem., 286, 41391-41401.
[Liston 2015] Liston, S.D.; Clarke, B.R.; Greenfield, L.K.; Richards, M.R.; Lowary, T.L.; Whitfield, C. Domain interactions control complex formation and polymerase specificity in the biosynthesis of the Escherichia coli O9a antigen (2015), J. Biol. Chem., 290, 1075-1085.
[Mann 2019] Mann, E.; Kelly, S.; Al-Abdul-Wahid, M.; Clarke, B.; Ovchinnikova, O.; Liu, B.; Whitfield, C. Substrate recognition by a carbohydrate-binding module in the prototypical ABC transporter for lipopolysaccharide O-antigen from Escherichia coli O9a (2019), J. Biol. Chem., 294, 14978-14990 .
[McCarthy 2017] McCarthy, R.; Mazon-Moya, M.; Moscoso, J.; Hao, Y.; Lam, J.; Bordi, C.; Mostowy, S.; Filloux, A. Cyclic-di-GMP regulates lipopolysaccharide modification and contributes to Pseudomonas aeruginosa immune evasion (2017), Nat. Microbiol., 2, 17027 .